NONO (non-POU domain containing octamer binding)
Homo sapiens, CollecTRI2

Regulator class: DNA-binding transcription factor
Content: signed links from curated resources and from text mining of abstracts (ExTRI2); counts in brackets are statements of an increase or a decrease

Activated targets (42):
- ACLY (ATP citrate lyase): ExTRI2 (4 up, 0 down); PMID 32884448
- AKT1 (AKT serine/threonine kinase 1): ExTRI2; PMID 29620226
- AR (androgen receptor): ExTRI2 (4 up, 1 down); PMID 12810069, 17452459, 34833084, 36776524
- ATR (ATR checkpoint kinase): ExTRI2; PMID 30445466
- BIN1 (bridging integrator 1): ExTRI2; PMID 31815296
- BIRC5 (baculoviral IAP repeat containing 5): NTNU Curated; PMID 22842455
- CCL3 (C-C motif chemokine ligand 3): ExTRI2 (2 up, 0 down); PMID 36459792
- CCL4 (C-C motif chemokine ligand 4): ExTRI2 (2 up, 0 down); PMID 36459792
- CDKN2A (cyclin dependent kinase inhibitor 2A): ExTRI2 (2 up, 0 down); PMID 23267082
- CLDN5 (claudin 5): ExTRI2 (2 up, 0 down); PMID 23640037
- COL2A1 (collagen type II alpha 1 chain): ExTRI2, GEREDB (4 up, 0 down); PMID 18677406
- CTSZ (cathepsin Z): ExTRI2; PMID 35444189
- CYP17A1 (cytochrome P450 family 17 subfamily A member 1): ExTRI2; PMID 25605330, 17121866, 11897684, 12530662
- EGFR (epidermal growth factor receptor): ExTRI2; PMID 35013116
- ERG (ETS transcription factor ERG): ExTRI2; PMID 29773901
- ETS1 (ETS proto-oncogene 1, transcription factor): ExTRI2; PMID 29773901
- F2 (coagulation factor II, thrombin): ExTRI2; PMID 31634484
- FGF1 (fibroblast growth factor 1): ExTRI2; PMID 26332123
- GATA2 (GATA binding protein 2): ExTRI2; PMID 36416237
- GLA (galactosidase alpha): ExTRI2; PMID 28430823
- GSN (gelsolin): ExTRI2; PMID 35444189
- HAND2 (heart and neural crest derivatives expressed 2): ExTRI2; PMID 36416237
- IGF1R (insulin like growth factor 1 receptor): ExTRI2; PMID 32570949
- IL1B (interleukin 1 beta): ExTRI2; PMID 36459792
- KLK3 (kallikrein related peptidase 3): ExTRI2 (2 up, 0 down); PMID 12672026
- MYC (MYC proto-oncogene, bHLH transcription factor): ExTRI2 (2 up, 0 down); PMID 37993881
- MYCN (MYCN proto-oncogene, bHLH transcription factor): ExTRI2 (3 up, 0 down); PMID 24906397, 27748806
- NMRK2 (nicotinamide riboside kinase 2): ExTRI2; PMID 35447281
- NOS3 (nitric oxide synthase 3): ExTRI2; PMID 18614799
- OCLN (occludin): ExTRI2 (3 up, 0 down); PMID 23640037
- PARP1 (poly(ADP-ribose) polymerase 1): ExTRI2; PMID 34521439, 25893301
- POU5F1 (POU class 5 homeobox 1): ExTRI2, NTNU Curated (6 up, 0 down); PMID 23212346
- PRKDC (protein kinase, DNA-activated, catalytic subunit): ExTRI2 (2 up, 0 down); PMID 34249431
- PTEN (phosphatase and tensin homolog): ExTRI2; PMID 34521439
- RAB11FIP3 (RAB11 family interacting protein 3): ExTRI2; PMID 38211652
- RHO (rhodopsin): ExTRI2, NTNU Curated (5 up, 0 down); PMID 24301678
- SAMHD1 (SAM and HD domain containing deoxynucleoside triphosphate triphosphohydrolase 1): ExTRI2 (2 up, 0 down); PMID 35803902
- SKP2 (S-phase kinase associated protein 2): ExTRI2; PMID 36797828
- STAT3 (signal transducer and activator of transcription 3): ExTRI2; PMID 32724453
- TERT (telomerase reverse transcriptase): ExTRI2; PMID 18042045
- TNF (tumor necrosis factor): ExTRI2 (2 up, 0 down); PMID 36459792, 27108701
- ZEB1 (zinc finger E-box binding homeobox 1): ExTRI2 (2 up, 0 down); PMID 37271897

Repressed targets (24):
- PSPC1 (paraspeckle component 1): ExTRI2; PMID 25100870
- CASP9 (caspase 9): ExTRI2; PMID 32332923
- ABCA1 (ATP binding cassette subfamily A member 1): ExTRI2 (1 up, 1 down); PMID 37353131
- CBLB (Cbl proto-oncogene B): ExTRI2; PMID 26342078
- ORC1 (origin recognition complex subunit 1): ExTRI2; PMID 31634484
- CDC6 (cell division cycle 6): ExTRI2; PMID 31634484
- HBG1 (hemoglobin subunit gamma 1): ExTRI2 (0 up, 5 down); PMID 34379783
- IL6 (interleukin 6): ExTRI2 (2 up, 2 down); PMID 32765503, 36459792
- CCNB2 (cyclin B2): ExTRI2; PMID 31634484
- HNRNPU (heterogeneous nuclear ribonucleoprotein U): ExTRI2; PMID 37993881
- CD274 (CD274 molecule): ExTRI2 (1 up, 1 down); PMID 37370134, 38211652
- GJA1 (gap junction protein alpha 1): ExTRI2, NTNU Curated (0 up, 2 down); PMID 19423654, 21642354
- GALNT6 (polypeptide N-acetylgalactosaminyltransferase 6): ExTRI2; PMID 37993881
- GALNT2 (polypeptide N-acetylgalactosaminyltransferase 2): ExTRI2; PMID 37993881
- IL27 (interleukin 27): ExTRI2; PMID 16979593
- GPX1 (glutathione peroxidase 1): ExTRI2; PMID 35910786
- P4HA1 (prolyl 4-hydroxylase subunit alpha 1): ExTRI2 (0 up, 5 down); PMID 18439917, 29673854, 17478756
- SOX2 (SRY-box transcription factor 2): ExTRI2 (0 up, 3 down); PMID 32576581
- NANOG (Nanog homeobox): ExTRI2; PMID 36066347
- CXCL8 (C-X-C motif chemokine ligand 8): ExTRI2 (1 up, 2 down); PMID 35843094
- PGR (progesterone receptor): GEREDB; PMID 19423654
- MGAT1 (alpha-1,3-mannosyl-glycoprotein 2-beta-N-acetylglucosaminyltransferase): ExTRI2; PMID 37993881
- PRL (prolactin): ExTRI2; PMID 21507896
- CDX2 (caudal type homeobox 2): ExTRI2; PMID 30550788

Targets with no sign in the literature, given a positive sign by the database's default rules (19):
- ATM (ATM serine/threonine kinase): ExTRI2; PMID 25893301
- CD19 (CD19 molecule): ExTRI2; PMID 36875548
- CDKN1B (cyclin dependent kinase inhibitor 1B): ExTRI2; PMID 33947839
- EPHA6 (EPH receptor A6): ExTRI2; PMID 29535823
- GPHN (gephyrin): ExTRI2; PMID 26571461
- HOXB2 (homeobox B2): ExTRI2; PMID 19477923
- IFNGR1 (interferon gamma receptor 1): ExTRI2; PMID 33667716
- MALAT1 (metastasis associated lung adenocarcinoma transcript 1): ExTRI2; PMID 34904666
- MIA (MIA SH3 domain containing): TRRUST; PMID 23672612, 24349210
- NAMPT (nicotinamide phosphoribosyltransferase): ExTRI2; PMID 32087970
- NEAT1 (nuclear paraspeckle assembly transcript 1): ExTRI2; PMID 32496517
- PPP3CA (protein phosphatase 3 catalytic subunit alpha): ExTRI2; PMID 35910786
- RAD51 (RAD51 recombinase): ExTRI2; PMID 32538894
- RBP4 (retinol binding protein 4): ExTRI2; PMID 19389484
- SETMAR (SET and mariner transposase domain methyltransferase): ExTRI2; PMID 32950106
- SNAI2 (snail family transcriptional repressor 2): ExTRI2; PMID 27259250
- SOX9 (SRY-box transcription factor 9): ExTRI2; PMID 18677406
- SREBF1 (sterol regulatory element binding transcription factor 1): ExTRI2; PMID 26148231
- SRSF2 (serine and arginine rich splicing factor 2): ExTRI2; PMID 32332923
